2-Dimethylamino-5,6-dimethylpyrimidin-4-ol
KEGG compound C10916
Also called: 2-(Dimethylamino)-5,6-dimethyl-1H-pyrimidin-4-one

Properties:
- Formula: C8H13N3O
- Exact mass: 167.1059
- Mol weight: 167.21

Cross-references:
- CAS: 40778-16-3
- PubChem: 13099
- ChEBI: 38546
- NIKKAJI: J294.756K
